# C1x-C8x:*-*:C5x+C8y-C8x+C8y; C5x-C8x:O5x-*:C1x+N1x-C8x+N4x
KEGG reaction class RC01834 (atom-type changes at the reaction centre, the different atoms and the matched atoms)

Substrate-product pairs
- Indole / Indolin-2-one

Reactions
- Indole + [Reduced NADPH---hemoprotein reductase] + Oxygen <=> Indolin-2-one + [Oxidized NADPH---hemoprotein reductase] + H2O (R07403)

Pathways
- Benzoxazinoid biosynthesis (rn00402)
- Biosynthesis of various plant secondary metabolites (rn00999)
- Metabolic pathways (rn01100)
- Biosynthesis of secondary metabolites (rn01110)

Orthologs
- indole-2-monooxygenase [EC:1.14.14.153] (K13223)
